Pathway: MicroRNAs in cancer
KEGG reference pathway map05206
Class: Human Diseases > Cancer: overview

MicroRNA (miRNA) is a cluster of small non-encoding RNA molecules of 21 - 23 nucleotides in length, which controls gene expression post-transcriptionally either via the degradation of target mRNAs or the inhibition of protein translation. Using high-throughput profiling, dysregulation of miRNAs has been widely observed in different stages of cancer. The upregulation (overexpression) of specific miRNAs could lead to the repression of tumor suppressor gene expression, and conversely the downregulation of specific miRNAs could result in an increase of oncogene expression; both these situations induce subsequent malignant effects on cell proliferation, differentiation, and apoptosis that lead to tumor growth and progress. The miRNA signatures of cancer observed in various studies differ significantly. These inconsistencies occur due to the differences in the study populations and methodologies used. This pathway map shows the summarized results from various studies in 9 cancers, each of which is presented in a review article.

Interactions and regulation
MIR602 inhibits RASSF1.
MIR145 inhibits EGFR and IRS1.
MIR17 group (MIR17, MIR18, MIR19, MIR20, MIR92) inhibits PTEN.
MIR221 inhibits CDKN1B.
MIR222 inhibits CDKN1B.
MIRLET7 inhibits KRAS, CDK6, CDC25A/CDC25B/CDC25C, HMGA2 and MIR107.
MIR15/MIR16 inhibits CCND1/CCND2/CCNE.
MIR10 inhibits HOXD10.
MIR21 inhibits PTEN.
MIR221 inhibits DDIT4 and BMF.
MIR224 inhibits PAK4 and MMP9.
MIR135 inhibits APC.
MIR21 inhibits PDCD4.
MIR126 inhibits PIK3R1_2_3.
MIR18 inhibits KRAS.
MIR126 inhibits CRK.
MIR1 inhibits HDAC4_5, FOXP1, PIM1 and MET.
MIR21 inhibits SPRY2.
MIR143 inhibits KRAS, DNMT3 and MAPK7.
MIR126 inhibits PIK3CA_B_D.
MIR34 inhibits MET.
MIR200 inhibits ZEB1.
MIR221 inhibits PTEN.
MIR222 inhibits PTEN.
MIR29 inhibits DNMT3/DNMT3B.
MIR133 inhibits MCL1 and BCLW.
MIR21 inhibits HNRNPK and TP63.
MIR124 inhibits CDK6.
MIR137 inhibits CDK6.
MIR126 inhibits VEGFA.
MIR122 inhibits SLC7A1, CCNG1 and HMOX1.
MIR152 inhibits DNMT1.
MIR26 inhibits PTEN.
MIR34 inhibits CDK6.
MIR128 inhibits transcription factor E2F3.
MIR15 inhibits CCNE.
MIR7 inhibits EGFR and IRS2.
MIR221 inhibits TIMP3.
MIR222 inhibits TIMP3.
MIR141 inhibits TGFB2.
MIR183 inhibits EZR.
MIR125 inhibits EGFR.
MIR223 inhibits STMN1.
MIRLET7 inhibits STAT3, MYC, CASP3 and HRAS/KRAS/NRAS.
MIR21 inhibits RECK and TIMP3.
MIR146 inhibits MMP16.
MIR326 inhibits NOTCH1 group (NOTCH1, NOTCH2, NOTCH3, NOTCH4).
MIR34 inhibits NOTCH1 group.
MIR128 inhibits PCGF4.
MIR200 inhibits PCGF4, ZEB2 and ZFPM2.
MIRLET7 inhibits IGF2BP1 and TRIM71.
MIR10 inhibits RASSF1, ERK, PRKCA/PRKCB/PRKCG, GRB2 and FGFR3.
MIR99 inhibits FGFR3.
MIR100 inhibits FGFR3.
MIR29 inhibits FGFR3 and PDGFRA.
MIR101 inhibits PLCG1/PLCG2 and FGFR3.
MIR20 inhibits transcription factor E2F1, transcription factor E2F2 and transcription factor E2F3.
MIR449 inhibits HDAC1_2.
MIR101 inhibits EZH2.
MIR23 inhibits glsA.
MIR34 inhibits SIRT1.
MIR181 inhibits ATM.
MIR155 inhibits SOCS1.
MIR30 inhibits ITGB3 and UBE2I.
MIR214 inhibits PTEN.
MIR23 inhibits ERK and FGFR3.
MIR125 inhibits FGFR3 and KRAS.
MIR145 inhibits FGFR3 and PRKCA/PRKCB/PRKCG.
MIR195 inhibits FGFR3, RAF1, PRKCA/PRKCB/PRKCG, MAP2K1/MAP2K2, ERK, SOS and GRB2.
MIR7 inhibits PRKCA/PRKCB/PRKCG and SHC1.
MIR106 inhibits CDKN1A and transcription factor E2F1.
MIR32 inhibits BCL2L11.
MIR15 inhibits BCL2, CCND1 and WNT3.
MIR330 inhibits transcription factor E2F1.
MIR373 inhibits CD44.
MIR520 inhibits CD44.
MIR103 inhibits DICER1.
MIR107 inhibits DICER1.
MIR335 inhibits SOX4 and TN.
MIR146 inhibits BRCA1.
MIR20 inhibits CDKN1A.
MIR125 inhibits ERBB2.
MIR103 inhibits RPS6KA5, PRKCA/PRKCB/PRKCG and FGFR3.
MIR30 inhibits PRKCA/PRKCB/PRKCG, PLCG1/PLCG2 and PDGFA.
MIR129 inhibits PRKCA/PRKCB/PRKCG, GRB2 and SHC4.
MIR143 inhibits PRKCA/PRKCB/PRKCG, SOS, PDGFB, PDGFRB and RAF1.
MIR331 inhibits CDCA5, KIF23 and ERBB2.
MIR21 inhibits TPM1 and SERPINB5.
MIR31 inhibits FZD3, ITGA5, RDX and RHOA.
MIR210 inhibits transcription factor E2F3.
MIR19 inhibits THBS1.
MIR9 inhibits NFKB1.
MIR199 inhibits IKBKB and PTGS2.
MIR21 inhibits ATM.
MIR30 inhibits ATM and TP53.
MIR21 inhibits MARCKS and BMPR2.
MIR146 inhibits ROCK1.
MIR205 inhibits ZEB2, ERBB3 and PRKCE.
MIR193 inhibits PLAU.
MIR451 inhibits ABCB1.
MIR345 inhibits ABCC1.
MIR223 inhibits TP53.
MIR10 inhibits ATM and MDM2/MDM4.
MIR125 inhibits CDKN2A and TP53.
MIR143 inhibits ATM and TP53.
MIR125 inhibits BAK.
MIR126 inhibits SLC45A3.
MIR17 inhibits VIM.
MIR7 inhibits ABCC1.
MIR221 inhibits ATM and MDM2.
MIR129 inhibits MDM4 and ATM.

Orthologs on the map
wingless-type MMTV integration site family, member 3 (WNT3, K00312): human WNT3, WNT3A
heme oxygenase 1 (HMOX1, K00510) [EC 1.14.14.18]: human HMOX1, HMOX2
DNA (cytosine-5)-methyltransferase 1 (DNMT1, dcm, K00558) [EC 2.1.1.37]: human DNMT1, DNMT3A, DNMT3B, DNMT3L; E. coli dcm
phosphatidylinositol-4,5-bisphosphate 3-kinase catalytic subunit alpha/beta/delta (PIK3CA_B_D, K00922) [EC 2.7.1.153]: human PIK3CA, PIK3CB, PIK3CD, PIK3CG
phosphatidylinositol-3,4,5-trisphosphate 3-phosphatase and dual-specificity protein phosphatase PTEN (PTEN, K01110) [EC 3.1.3.16, 3.1.3.48, 3.1.3.67]: human PTEN; budding yeast TEP1
phosphatidylinositol phospholipase C, gamma-1 (PLCG1, K01116) [EC 3.1.4.11]: human PLCG1
urokinase plasminogen activator (PLAU, K01348) [EC 3.4.21.73]: human PLAU
matrix metalloproteinase-9 (gelatinase B) (MMP9, K01403) [EC 3.4.24.35]: human MMP9
glutaminase (glsA, GLS, K01425) [EC 3.5.1.2]: human GLS2, GLS; E. coli glsA, glsB
adenomatosis polyposis coli protein (APC, K02085): human APC2, APC
cyclin-dependent kinase 6 (CDK6, K02091) [EC 2.7.11.22]: human CDK6
apoptosis regulator Bcl-2 (BCL2, K02161): human BCL2
apoptosis regulator BCL-W (BCLW, K02163): human BCL2L2
caspase 3 (CASP3, K02187) [EC 3.4.22.56]: human CASP3
frizzled 3 (FZD3, K02329): human FZD3
myeloid leukemia cell differntiation protein MCL-1 (MCL1, K02539): human MCL1
nuclear factor NF-kappa-B p105 subunit (NFKB1, K02580): human NFKB1
Notch 1 (NOTCH1, K02599): human NOTCH1, NOTCH2, NOTCH3, NOTCH4
phosphoinositide-3-kinase regulatory subunit alpha/beta/delta (PIK3R1_2_3, K02649): human P3R3URF-PIK3R3, PIK3R5, PIK3R1, PIK3R2, PIK3R3
classical protein kinase C alpha type (PRKCA, K02677) [EC 2.7.11.13]: human PRKCA, PRKCB, PRKCG; budding yeast PKC1
GTPase HRas (HRAS, K02833): human HRAS
son of sevenless (SOS, K03099): human SOS1, SOS2; budding yeast CDC25
platelet-derived growth factor subunit A (PDGFA, K04359): human PDGFA, PDGFB
epidermal growth factor receptor (EGFR, ERBB1, K04361) [EC 2.7.10.1]: human EGFR
platelet-derived growth factor receptor alpha (PDGFRA, CD140A, K04363) [EC 2.7.10.1]: human PDGFRA
growth factor receptor-bound protein 2 (GRB2, K04364): human GRB2
RAF proto-oncogene serine/threonine-protein kinase (RAF1, K04366) [EC 2.7.11.1]: human RAF1
mitogen-activated protein kinase kinase 1 (MAP2K1, MEK1, K04368) [EC 2.7.12.2]: human MAP2K1
mitogen-activated protein kinase kinase 2 (MAP2K2, MEK2, K04369) [EC 2.7.12.2]: human MAP2K2
mitogen-activated protein kinase 1/3 (ERK, MAPK1_3, K04371) [EC 2.7.11.24]: human MAPK1, MAPK3; budding yeast FUS3, KSS1
Myc proto-oncogene protein (MYC, K04377): human MYC
stathmin 1 (STMN1, K04381): human STMN1
C-crk adapter molecule crk (CRK, CRKII, K04438): human CRK, CRKL
ribosomal protein S6 kinase alpha-5 (RPS6KA5, MSK1, K04445) [EC 2.7.11.1]: human RPS6KA5
tumor protein p53 (TP53, P53, K04451): human TP53
mitogen-activated protein kinase 7 (MAPK7, K04464) [EC 2.7.11.24]: human MAPK7; budding yeast SLT2
E1A/CREB-binding protein (EP300, CREBBP, K04498) [EC 2.3.1.48]: human CREBBP, EP300
G1/S-specific cyclin-D1 (CCND1, K04503): human CCND1
Ras homolog gene family, member A (RHOA, K04513): human RHOA; budding yeast RHO1
Rho-associated protein kinase 1 (ROCK1, K04514) [EC 2.7.11.39]: human ROCK1, ROCK2
bone morphogenetic protein receptor type-2 (BMPR2, K04671) [EC 2.7.11.30]: human BMPR2
signal transducer and activator of transcription 3 (STAT3, K04692): human STAT3
suppressor of cytokine signaling 1 (SOCS1, JAB, K04694): human SOCS1
proto-oncogene serine/threonine-protein kinase Pim-1 (PIM1, K04702) [EC 2.7.11.1]: human PIM1
serine-protein kinase ATM (ATM, TEL1, K04728) [EC 2.7.11.1]: human ATM; budding yeast TEL1
receptor tyrosine-protein kinase erbB-2 (ERBB2, HER2, K05083) [EC 2.7.10.1]: human ERBB2
receptor tyrosine-protein kinase erbB-3 (ERBB3, HER3, K05084) [EC 2.7.10.1]: human ERBB3
platelet-derived growth factor receptor beta (PDGFRB, CD140B, K05089) [EC 2.7.10.1]: human PDGFRB
fibroblast growth factor receptor 3 (FGFR3, CD333, K05094) [EC 2.7.10.1]: human FGFR3
proto-oncogene tyrosine-protein kinase Met (MET, HGFR, K05099) [EC 2.7.10.1]: human MET
vascular endothelial growth factor A (VEGFA, K05448): human VEGFA
ephrin-A (EFNA, K05462): human EFNA4-EFNA3, EFNA1, EFNA2, EFNA3, EFNA4, EFNA5
ATP-binding cassette, subfamily B (MDR/TAP), member 1 (ABCB1, CD243, K05658) [EC 7.6.2.2]: human ABCB1; budding yeast STE6
ATP-binding cassette, subfamily C (CFTR/MRP), member 1 (ABCC1, K05665) [EC 7.6.2.3]: human ABCC1; budding yeast YCF1, YOR1, BPT1
p21-activated kinase 4 (PAK4, K05734) [EC 2.7.11.1]: human PAK4
radixin (RDX, K05762): human RDX
phosphatidylinositol phospholipase C, gamma-2 (PLCG2, K05859) [EC 3.1.4.11]: human PLCG2
M-phase inducer phosphatase 2 (CDC25B, K05866) [EC 3.1.3.48]: human CDC25B
M-phase inducer phosphatase 3 (CDC25C, K05867) [EC 3.1.3.48]: human CDC25C
histone deacetylase 1/2 (HDAC1_2, K06067) [EC 3.5.1.98]: human HDAC1, HDAC2; budding yeast RPD3
tenascin (TN, K06252): human TNC, TNN, TNR, TNXB
CD44 antigen (CD44, K06256): human CD44
SHC-transforming protein 1 (SHC1, K06279): human SHC2, SHC4, SHC3, SHC1
integrin alpha 5 (ITGA5, CD49e, K06484): human ITGA5
integrin beta 3 (ITGB3, CD61, K06493): human ITGB3
abelson tyrosine-protein kinase 1 (ABL1, K06619) [EC 2.7.10.2]: human ABL1
transcription factor E2F3 (K06620): human E2F1, E2F3
cyclin-dependent kinase inhibitor 2A (CDKN2A, P16, K06621): human CDKN2A
cyclin-dependent kinase inhibitor 1B (CDKN1B, P27, K06624): human CDKN1B
cyclin-dependent kinase inhibitor 1A (CDKN1A, P21, K06625): human CDKN1A
G1/S-specific cyclin-E1 (CCNE, K06626): human CCNE1, CCNE2
E3 ubiquitin-protein ligase Mdm2 (MDM2, K06643) [EC 2.3.2.27]: human MDM2
M-phase inducer phosphatase 1 (CDC25A, K06645) [EC 3.1.3.48]: human CDC25A
insulin receptor substrate 2 (IRS2, K07187): human IRS2
serine/threonine-protein kinase mTOR (MTOR, FRAP, K07203) [EC 2.7.11.1]: human MTOR; budding yeast TOR1, TOR2
regulatory associated protein of mTOR (RAPTOR, K07204): human RPTOR; budding yeast KOG1
inhibitor of nuclear factor kappa-B kinase subunit beta (IKBKB, IKKB, K07209) [EC 2.7.11.10]: human IKBKB
cytochrome P450 family 1 subfamily B1 (CYP1B1, K07410) [EC 1.14.14.1]: human CYP1B1
vitamin D3 24-hydroxylase (CYP24A1, K07436) [EC 1.14.15.16]: human CYP24A1
vimentin (VIM, K07606): human VIM
GTPase KRas (KRAS, KRAS2, K07827): human KRAS; budding yeast RAS2, RAS1
GTPase NRas (NRAS, K07828): human NRAS
matrix metalloproteinase-16 (membrane-inserted) (MMP16, K07996) [EC 3.4.24.-]: human MMP16
ezrin (EZR, VIL2, K08007): human EZR
DNA-damage-inducible transcript 4 (DDIT4, REDD1, K08270): human DDIT4
suppressor of tumorigenicity protein 14 (ST14, PRSS14, K08670) [EC 3.4.21.109]: human ST14
high mobility group AT-hook protein 2 (HMGA2, K09283): human HMGA2
homrobox protein Hox-D10 (HOXD10, K09295): human HOXD10
zinc finger homeobox protein 1 (ZEB1, K09299): human ZEB1
transcription factor E2F2 (K09389): human E2F2
Ras association domain-containing protein 1 (RASSF1, K09850): human RASSF1
protein Mdm4 (MDM4, MDMX, K10127): human MDM4
serpin B5 (SERPINB5, K10139): human SERPINB5
cyclin G1 (CCNG1, K10145): human CCNG1
tumor protein p63 (TP63, K10149): human TP63
G1/S-specific cyclin-D2 (CCND2, K10151): human CCND2
tropomyosin 1 (TPM1, K10373): human TPM1
ubiquitin-conjugating enzyme E2 I (UBE2I, UBC9, K10577): human UBE2I; budding yeast UBC9
breast cancer type 1 susceptibility protein (BRCA1, K10605) [EC 2.3.2.27]: human BRCA1
histone deacetylase 4/5 (HDAC4_5, K11406) [EC 3.5.1.98]: human HDAC5, HDAC4
NAD-dependent protein deacetylase sirtuin 1 (SIRT1, SIR2L1, K11411) [EC 2.3.1.286]: human SIRT1
[histone H3]-lysine27 N-trimethyltransferase EZH2 (EZH2, K11430) [EC 2.1.1.356]: human EZH2
polycomb group RING finger protein 4 (PCGF4, BMI1, K11459): human COMMD3-BMI1, BMI1
endoribonuclease Dicer (DICER1, DCR1, K11592) [EC 3.1.26.-]: human DICER1
prostaglandin-endoperoxide synthase 2 (PTGS2, COX2, K11987) [EC 1.14.99.1]: human PTGS2
tripartite motif-containing protein 71 (TRIM71, K12035) [EC 2.3.2.27]: human TRIM71
myristoylated alanine-rich C-kinase substrate (MARCKS, K12561): human MARCKS
heterogeneous nuclear ribonucleoprotein K (HNRNPK, K12886): human HNRNPK
transforming growth factor beta-2 (TGFB2, K13376): human TGFB2
solute carrier family 7 (cationic amino acid transporter), member 1 (SLC7A1, ATRC1, K13863): human SLC7A1
Bcl-2 homologous antagonist/killer (BAK, BAK1, K14021): human BAK1
solute carrier family 45, member 3 (SLC45A3, K15379): human SLC45A3
insulin receptor substrate 1 (IRS1, K16172): human IRS1
Bcl-2-like protein 11 (BCL2L11, BIM, K16341): human BCL2L11
thrombospondin 1 (THBS1, K16857): human THBS1
microRNA 21 (MIR21, K16863): human MIR21
microRNA 10 (MIR10, K16864): human MIR10A, MIR10B
programmed cell death protein 4 (PDCD4, K16865): human PDCD4
metalloproteinase inhibitor 3 (TIMP3, K16866): human TIMP3
microRNA 133 (MIR133, K16970): human MIR133A1, MIR133A2, MIR133B
microRNA 1 (MIR1, K16972): human MIR1-1, MIR1-2
microRNA 206 (MIR206, K16973): human MIR206
microRNA 145 (MIR145, K16974): human MIR145
microRNA 203 (MIR203, K16975): human MIR203B, MIR203A
microRNA 375 (MIR375, K16976): human MIR375
microRNA 9 (MIR9, K16977): human MIR9-1, MIR9-2, MIR9-3
microRNA 126 (MIR126, K16978): human MIR126
microRNA let-7 (MIRLET7, K16980): human MIRLET7A1, MIRLET7A2, MIRLET7A3, MIRLET7B, MIRLET7C, MIRLET7D, MIRLET7E, MIRLET7F1, MIRLET7F2, MIRLET7G, MIRLET7I, MIR98
microRNA 34 (MIR34, K16982): human MIR34A, MIR34B, MIR34C
microRNA 26 (MIR26, K16984): human MIR26A1, MIR26A2, MIR26B
microRNA 15 (MIR15, K16986): human MIR15A, MIR15B
microRNA 16 (MIR16, K16988): human MIR16-1, MIR16-2
microRNA 103 (MIR103, K16989): human MIR103B1, MIR103B2, MIR103A1, MIR103A2, MIR107
microRNA 125 (MIR125, K16993): human MIR125A, MIR125B1, MIR125B2
microRNA 29 (MIR29, K16995): human MIR29A, MIR29B1, MIR29B2, MIR29C
microRNA 373 (MIR373, K17000): human MIR373
microRNA 223 (MIR223, K17001): human MIR223
microRNA 17 (MIR17, K17002): human MIR17
microRNA 18 (MIR18, K17003): human MIR18A, MIR18B
microRNA 19 (MIR19, K17005): human MIR19A, MIR19B1, MIR19B2
microRNA 20 (MIR20, K17006): human MIR20A, MIR20B
microRNA 92 (MIR92, K17008): human MIR92A1, MIR92A2
microRNA 155 (MIR155, K17009): human MIR155
microRNA 221 (MIR221, K17010): human MIR221
microRNA 222 (MIR222, K17011): human MIR222
microRNA 146 (MIR146, K17012): human MIR146A, MIR146B
microRNA 200 (MIR200, K17015): human MIR200A, MIR200B, MIR200C
microRNA 141 (MIR141, K17018): human MIR141
microRNA 122 (MIR122, K17020): human MIR3591, MIR122
microRNA 143 (MIR143, K17023): human MIR143
microRNA 150 (MIR150, K17024): human MIR150
microRNA 181 (MIR181, K17025): human MIR181A2, MIR181B1, MIR181B2, MIR181C, MIR181A1, MIR181D
microRNA 195 (MIR195, K17029): human MIR195
microRNA 335 (MIR335, K17033): human MIR335
microRNA 106 (MIR106, K17034): human MIR106A, MIR106B
microRNA 363 (MIR363, K17036): human MIR363
microRNA 25 (MIR25, K17038): human MIR25
microRNA 32 (MIR32, K17039): human MIR32
microRNA 100 (MIR100, K17041): human MIR100
microRNA 224 (MIR224, K17042): human MIR224
microRNA 30 (MIR30, K17110): human MIR30A, MIR30B, MIR30C1, MIR30C2, MIR30D, MIR30E
microRNA 27 (MIR27, K17112): human MIR27A, MIR27B
microRNA 96 (MIR96, K17114): human MIR96
microRNA 183 (MIR183, K17116): human MIR183
microRNA 199 (MIR199, K17118): human MIR199A1, MIR199A2, MIR199B
microRNA 124 (MIR124, K17126): human MIR124-1, MIR124-2, MIR124-3
microRNA 101 (MIR101, K17129): human MIR101-1, MIR101-2
microRNA 128 (MIR128, K17130): human MIR128-1, MIR128-2
microRNA 192 (MIR192, K17131): human MIR192
microRNA 342 (MIR342, K17132): human MIR342
microRNA 483 (MIR483, K17137): human MIR483
microRNA 135 (MIR135, K17144): human MIR135A1, MIR135A2, MIR135B
microRNA 193 (MIR193, K17148): human MIR193B
microRNA 205 (MIR205, K17150): human MIR205
microRNA 214 (MIR214, K17151): human MIR214
microRNA 324 (MIR324, K17152): human MIR324
microRNA 23 (MIR23, K17165): human MIR23C, MIR23A, MIR23B
microRNA 215 (MIR215, K17167): human MIR215
microRNA 451 (MIR451, K17172): human MIR451A
microRNA 520 (MIR520, K17175): human MIR520E, MIR520A, MIR520B, MIR520C, MIR520G, MIR520H
microRNA 210 (MIR210, K17178): human MIR210
microRNA 31 (MIR31, K17183): human MIR31
microRNA 7 (MIR7, K17365): human MIR3529, MIR7-1, MIR7-2, MIR7-3
microRNA 28 (MIR28, K17366): human MIR28
microRNA 99 (MIR99, K17367): human MIR99A, MIR99B
microRNA 129 (MIR129, K17368): human MIR129-1, MIR129-2
microRNA 137 (MIR137, K17369): human MIR137
microRNA 152 (MIR152, K17370): human MIR152
microRNA 194 (MIR194, K17371): human MIR194-1, MIR194-2
microRNA 326 (MIR326, K17372): human MIR326
microRNA 330 (MIR330, K17373): human MIR330
microRNA 331 (MIR331, K17374): human MIR331
microRNA 345 (MIR345, K17375): human MIR345
microRNA 423 (MIR423, K17376): human MIR3184, MIR423
microRNA 449 (MIR449, K17377): human MIR449C, MIR449A, MIR449B
microRNA 494 (MIR494, K17378): human MIR494
microRNA 602 (MIR602, K17379): human MIR602
microRNA 615 (MIR615, K17380): human MIR615
microRNA 625 (MIR625, K17381): human MIR625
protein sprouty homolog 2 (SPRY2, K17383): human SPRY2
platelet-derived growth factor subunit B (PDGFB, K17386): human PDGFB
kinesin family member 23 (KIF23, K17387): human KIF23
sororin (CDCA5, K17390): human CDCA5
insulin-like growth factor 2 mRNA-binding protein 1 (IGF2BP1, K17391): human IGF2BP1
microRNA 107 (MIR107, K17396): human MIR107
DNA (cytosine-5)-methyltransferase 3 (DNMT3, K17398) [EC 2.1.1.37]: human DNMT3A
zinc finger protein ZFPM2 (ZFPM2, FOG2, K17442): human ZFPM2
SHC-transforming protein 4 (SHC4, K17449): human SHC4
transcription factor E2F1 (K17454): human E2F1
Bcl-2-modifying factor (BMF, K17460): human BMF
reversion-inducing-cysteine-rich protein with kazal motifs (RECK, ST15, K17461): human RECK
novel protein kinase C epsilon type (PRKCE, K18050) [EC 2.7.11.13]: human PRKCE
classical protein kinase C beta type (PRKCB, K19662) [EC 2.7.11.13]: human PRKCB
classical protein kinase C gamma type (PRKCG, K19663) [EC 2.7.11.13]: human PRKCG
Notch 2 (NOTCH2, K20994): human NOTCH2
Notch 3 (NOTCH3, K20995): human NOTCH3
Notch 4 (NOTCH4, K20996): human NOTCH4
fascin 1 (FSCN1, K23551): human FSCN1
zinc finger homeobox protein 2 (ZEB2, K23560): human ZEB2
transcription factor SOX4 (SOX group C) (SOX4, K23581): human SOX4
forkhead box protein P1 (FOXP1, K23582): human FOXP1

Related pathways
Colorectal cancer (map05210)
Glioma (map05214)
Prostate cancer (map05215)
Bladder cancer (map05219)
Small cell lung cancer (map05222)
Non-small cell lung cancer (map05223)

References
Lee YS and Dutta A. MicroRNAs in cancer. Annu Rev Pathol 4:199-227 (2009) doi:10.1146/annurev.pathol.4.110807.092222
Babashah S and Soleimani M. The oncogenic and tumour suppressive roles of microRNAs in cancer and apoptosis. Eur J Cancer 47:1127-37 (2011) doi:10.1016/j.ejca.2011.02.008
Garzon R et al. MicroRNAs in Cancer. Annu Rev Med 60:167-79 (2009) doi:10.1146/annurev.med.59.053006.104707
Chen PS et al. Dysregulation of microRNAs in cancer. J Biomed Sci 19:90 (2012) doi:10.1186/1423-0127-19-90
Ling H et al. Principles of microRNA involvement in human cancers. Chin J Cancer 30:739-48 (2011) doi:10.5732/cjc.011.10243
Iorio MV and Croce CM. MicroRNA dysregulation in cancer: diagnostics, monitoring and therapeutics. A comprehensive review. EMBO Mol Med 4:143-59 (2012) doi:10.1002/emmm.201100209
Sayed D and Abdellatif M. MicroRNAs in development and disease. Physiol Rev 91:827-87 (2011) doi:10.1152/physrev.00006.2010
Wang Q et al. MicroRNAs: novel biomarkers for lung cancer diagnosis, prediction and treatment. Exp Biol Med (Maywood) 237:227-35 (2012) doi:10.1258/ebm.2011.011192
Song JH and Meltzer SJ. MicroRNAs in pathogenesis, diagnosis, and treatment of gastroesophageal cancers. Gastroenterology 143:35-47.e2 (2012) doi:10.1053/j.gastro.2012.05.003
Chu Y et al. MiRNA s in oesophageal squamous cancer. Neth J Med 71:69-75 (2013)
Kan T and Meltzer SJ. MicroRNAs in Barrett's esophagus and esophageal adenocarcinoma. Curr Opin Pharmacol 9:727-32 (2009) doi:10.1016/j.coph.2009.08.009
Smith CM et al. MicroRNAs, development of Barrett's esophagus, and progression to esophageal adenocarcinoma. World J Gastroenterol 16:531-7 (2010) doi:10.3748/wjg.v16.i5.531
Song S and Ajani JA. The role of microRNAs in cancers of the upper gastrointestinal tract. Nat Rev Gastroenterol Hepatol 10:109-18 (2013) doi:10.1038/nrgastro.2012.210
Liu WH et al. Role of microRNAs in hepatitis B virus replication and pathogenesis. Biochim Biophys Acta 1809:678-85 (2011) doi:10.1016/j.bbagrm.2011.04.008
Hrasovec S and Glavac D. MicroRNAs as Novel Biomarkers in Colorectal Cancer. Front Genet 3:180 (2012) doi:10.3389/fgene.2012.00180
Liu H. MicroRNAs in breast cancer initiation and progression. Cell Mol Life Sci 69:3587-99 (2012) doi:10.1007/s00018-012-1128-9
Li SD et al. The role of microRNAs in ovarian cancer initiation and progression. J Cell Mol Med 14:2240-9 (2010) doi:10.1111/j.1582-4934.2010.01058.x
Zabolotneva AA et al. Characteristic patterns of microRNA expression in human bladder cancer. Front Genet 3:310 (2012) doi:10.3389/fgene.2012.00310
Saini S et al. Diet, microRNAs and prostate cancer. Pharm Res 27:1014-26 (2010) doi:10.1007/s11095-010-0086-x
PubMed ids linked to this entry: 18817506, 19630570, 19773200, 20128019, 20221895, 20345848, 21402473, 21565290, 21742789, 22035854, 22345301, 22351564, 22580099, 22926415, 23075324, 23091478, 23165235, 23316212, 23462054
